Organism: Francisella tularensis subsp. holarctica (strain FTNF002-00 / FTA)

Sub-pathway: 5-aminolevulinate from L-glutamyl-tRNA(Glu)
Step 1 of 2: Glutamyl-tRNA reductase, gene hemA (FTA_1825), UniProt A7NE97, EC 1.2.1.70
  (S)-4-amino-5-oxopentanoate + tRNA(Glu) + NADP(+) = L-glutamyl-tRNA(Glu) + NADPH + H(+) [RHEA:12344]
  Function: Catalyzes the NADPH-dependent reduction of glutamyl-tRNA(Glu) to glutamate 1-semialdehyde (GSA).
  Evidence for the pathway: by sequence model
Step 2 of 2: Glutamate-1-semialdehyde 2,1-aminomutase, gene hemL (FTA_1356), UniProt A7NCX8, EC 5.4.3.8
  (S)-4-amino-5-oxopentanoate = 5-aminolevulinate [RHEA:14265]
  Cofactors: pyridoxal 5'-phosphate
  Location: Cytoplasm
  Evidence for the pathway: by sequence model

Sub-pathway: coproporphyrinogen-III from 5-aminolevulinate
Step 2 of 4: Porphobilinogen deaminase, gene hemC (FTA_0152), UniProt A7N9H6, EC 2.5.1.61
  4 porphobilinogen + H2O = hydroxymethylbilane + 4 NH4(+) [RHEA:13185]
  Cofactors: dipyrromethane
  Evidence for the pathway: by sequence model
Step 4 of 4: Uroporphyrinogen decarboxylase, gene hemE (FTA_1919), UniProt A7NEJ1, EC 4.1.1.37
  uroporphyrinogen III + 4 H(+) = coproporphyrinogen III + 4 CO2 [RHEA:19865]
  Location: Cytoplasm
  Evidence for the pathway: by sequence model

Sub-pathway: protoporphyrinogen-IX from coproporphyrinogen-III (O2 route)
Step 1 of 1: Oxygen-dependent coproporphyrinogen-III oxidase, gene hemF (FTA_1078), UniProt A7NC51, EC 1.3.3.3
  coproporphyrinogen III + O2 + 2 H(+) = protoporphyrinogen IX + 2 CO2 + 2 H2O [RHEA:18257]
  Cofactors: a divalent metal cation
  Location: Cytoplasm
  Function: Involved in the heme biosynthesis. Catalyzes the aerobic oxidative decarboxylation of propionate groups of rings A and B of coproporphyrinogen-III to yield the vinyl groups in protoporphyrinogen-IX.
  Evidence for the pathway: by sequence model

Pathway: protoporphyrin-IX biosynthesis (porphyrin-containing compound metabolism) in Francisella tularensis subsp. holarctica (strain FTNF002-00 / FTA).
